Ortholog: aminobenzoyl-glutamate utilization protein A
KEGG ortholog K12940
Symbol: abgA

Genes in model organisms
Escherichia coli K-12 MG1655: abgA
